acetolactate decarboxylase
Rhea reaction RHEA:21580

Enzyme classification: EC 4.1.1.5, acetolactate decarboxylase
Equation: (2S)-2-acetolactate + H(+) = (R)-acetoin + CO2
Left side:
- (2S)-2-acetolactate [(2S)-2-hydroxy-2-methyl-3-oxobutanoate]: CHEBI:58476; formula C5H7O4, charge -1; SMILES CC(=O)[C@](C)(O)C(=O)[O-]
- H(+) [hydron]: CHEBI:15378; formula H, charge 1; SMILES [H+]
Right side:
- (R)-acetoin: CHEBI:15686; formula C4H8O2, charge 0; SMILES CC(=O)[C@@H](C)O
- CO2 [carbon dioxide]: CHEBI:16526; formula CO2, charge 0; SMILES O=C=O
Reaction SMILES (left to right): CC(=O)[C@](C)(O)C(=O)[O-].[H+]>>CC(=O)[C@@H](C)O.O=C=O
Status: approved, chemically balanced.
Gene Ontology function: GO:0047605 acetolactate decarboxylase activity
Cross-references: MetaCyc ACETOLACTATE-DECARBOXYLASE-RXN; KEGG R02948

Enzymes curated in Swiss-Prot (11 proteins, 11 organisms):
- Streptococcus thermophilus: aldC, Alpha-acetolactate decarboxylase (Q8L208; experimental; PMID:12753249)
- Bacillus licheniformis (strain ATCC 14580 / DSM 13 / JCM 2505 / CCUG 7422 / NBRC 12200 / NCIMB 9375 / NCTC 10341 / NRRL NRS-1264 / Gibson 46): alsD, Alpha-acetolactate decarboxylase (Q65E52)
- Bacillus subtilis (strain 168): alsD, Alpha-acetolactate decarboxylase (Q04777)
- Brevibacillus brevis (Bacillus brevis): aldB, Alpha-acetolactate decarboxylase (P23616)
- Klebsiella aerogenes (Enterobacter aerogenes): budA, Alpha-acetolactate decarboxylase (P05361)
- Klebsiella terrigena (Raoultella terrigena): budA, Alpha-acetolactate decarboxylase (Q04518)
- Lactococcus lactis subsp. cremoris (strain MG1363): aldB, Alpha-acetolactate decarboxylase (P77880)
- Lactococcus lactis subsp. lactis (strain IL1403) (Streptococcus lactis): aldB, Alpha-acetolactate decarboxylase (P95676)
- Methanosarcina mazei (strain ATCC BAA-159 / DSM 3647 / Goe1 / Go1 / JCM 11833 / OCM 88) (Methanosarcina frisia): MM_0639, Alpha-acetolactate decarboxylase (Q8PZ55)
- Methylococcus capsulatus (strain ATCC 33009 / NCIMB 11132 / Bath): budA, Alpha-acetolactate decarboxylase (Q607C3)
- Vibrio cholerae serotype O1 (strain ATCC 39315 / El Tor Inaba N16961): VC_1589, Alpha-acetolactate decarboxylase (Q9KRP7)

Literature: PMID:12753249
